# Antiepileptic agent
KEGG drug group DG03199

## Class
Neuropsychiatric agent

## Members
Carboxamide antiepileptic
D00252  Carbamazepine (JP19/USP/INN)  <JP/US>
D00533  Oxcarbazepine (JAN/USP/INN)  <US>
D05775  Rufinamide (JAN/USP/INN)  <JP/US>
DG00848  Eslicarbazepine
D09215  Eslicarbazepine (USAN/INN)
D09612  Eslicarbazepine acetate (USAN)  <US>
D00354  Lamotrigine (JAN/USP/INN)  <JP/US>
D00538  Zonisamide (JP19/USP/INN)  <JP/US>
D07299  Lacosamide (JAN/USAN/INN)  <JP/US>
Piracetam antiepileptic
D00709  Levetiracetam (JP19/USP/INN)  <JP/US>
D08879  Brivaracetam (JAN/USAN/INN)  <JP/US>
D05817  Seletracetam (USAN/INN)
AMPA receptor antagonist
D00537  Topiramate (JAN/USP/INN)  <JP/US>
DG01901  Perampanel
D08964  Perampanel (JAN/USAN)  <JP/US>
D10780  Perampanel hydrate (JAN)  <JP/US>
D06656  Tezampanel (USAN)
D09035  Zonampanel (INN/USAN)
Hydantoin antiepileptic
D00708  Ethotoin (JAN/USP/INN)  <JP>
DG00846  Phenytoin
D00512  Phenytoin (JP19/USP/INN)  <JP/US>
D02103  Phenytoin sodium (USP); Phenytoin sodium for injection (JP19)  <JP/US>
D00375  Mephenytoin (USP/INN)
DG00847  Fosphenytoin
D07993  Fosphenytoin (INN)
D02096  Fosphenytoin sodium (USP)  <US>
D07595  Fosphenytoin sodium hydrate (JAN)  <JP>
D02797  Albutoin (USAN/INN)
D04982  Methetoin (USAN/INN)
GABA mimetic antiepileptic
D00058  gamma-Aminobutyric acid (JAN)
D00535  Vigabatrin (JAN/USP/INN)  <JP/US>
D05621  Progabide (USAN/INN)
DG00850  Tiagabine
D08588  Tiagabine (INN)
D02097  Tiagabine hydrochloride (USP)  <US>
DG01574  Calcium channel alpha-2 delta blocker
DG01245  Gabapentin
D00332  Gabapentin (JAN/USP/INN)  <JP/US>
D09539  Gabapentin enacarbil (JAN/USAN/INN)  <JP/US>
D02716  Pregabalin (JP19/USAN/INN)  <JP/US>
D09569  Ezogabine (USAN); Retigabine (INN)
D06181  Tolgabide (USAN/INN)
Fatty acid antiepileptic
DG00849  Valproic acid
D00399  Valproic acid (USP)  <US>
D00304  Divalproex sodium (USP); Valproate semisodium (INN)  <US>
D00710  Valproate sodium (USAN); Sodium valproate (JP19)  <JP/US>
D08667  Calcium valproate
D02766  Valpromide (INN)
D02718  Valrocemide (USAN/INN)
D04637  Isovaleramide (USAN)
D05033  Milacemide hydrochloride (USAN)
Barbiturate antiepileptic
D00700  Mephobarbital (JAN/USP); Methylphenobarbital (INN)
DG00845  Phenobarbital
D00506  Phenobarbital (JP19/USP/INN)  <JP>
D00701  Phenobarbital sodium (JAN/USP/INN)  <JP/US>
D08356  Phenobarbital diethylamine
D00474  Primidone (JP19/USP/INN)  <JP/US>
D07298  Barbexaclone (INN)
D01382  Metharbital (JAN/INN)
D04077  Eterobarb (USAN/INN)
Benzodiazepine derivative, antiepileptic
D00280  Clonazepam (JP19/USP/INN)  <JP/US>
D01253  Clobazam (JAN/USAN/INN)  <JP/US>
D00531  Nitrazepam (JP19/USAN/INN)  <JP>
Midazolam
D00550  Midazolam (JAN/USP/INN)  <JP/US>
D00696  Midazolam hydrochloride (USAN)  <US>
D05028  Midazolam maleate (USAN)
D00293  Diazepam (JP19/USP/INN)  <JP/US>
D00365  Lorazepam (JP19/USP/INN)  <JP/US>
Oxazolidine antiepileptic
D00495  Paramethadione (INN)
D00392  Trimethadione (JP19/INN)  <JP>
D03838  Dimethadione (USAN/INN)
Succinimide antiepileptic
D00539  Ethosuximide (JP19/USP/INN)  <JP/US>
D00508  Phensuximide (USP/INN)
D00404  Methsuximide (USP); Mesuximide (INN)  <US>
D01787  Sulthiame (USAN); Sultiame (JP19)  <JP>
D05928  Stiripentol (JAN/USAN/INN)  <JP/US>
D01409  Acetylpheneturide (JAN)  <JP>
D01731  Potassium bromide (JP19/USP)  <JP>
D02055  Sodium bromide (JP19)  <JP>
D07583  Phenytoin and phenobarbital  <JP>
